Glycolysis / Gluconeogenesis in Lactococcus cremoris subsp. cremoris NZ9000
Subsystem of Koduru2022 - Lactococcus lactis subsp. cremoris NZ9000 (BioModels MODEL2210190009), a genome-scale metabolic model of Lactococcus cremoris subsp. cremoris NZ9000. It holds 24 reactions and 28 genes.

- ATP + D_Fructose → ADP + D-Fructose 6-phosphate + H in the cytoplasm. ATP:D-fructose 6-phosphotransferase (EC 2.7.1.56), encoded by COBRAProtein229. Closed in the default model.
- D-Glucose + ATP → ADP + beta-D-glucose 6-phosphate + H in the cytoplasm. Glucokinase (EC 2.7.1.2), encoded by COBRAProtein311. Closed in the default model.
- D Glucose 6 phosphate ⇌ beta-D-glucose 6-phosphate in the cytoplasm. Glucose 6 phosphate isomerase (EC 5.3.1.9), encoded by COBRAProtein244.
- beta-D-glucose 6-phosphate → D-Fructose 6-phosphate in the cytoplasm. Glucose-6-phosphate isomerase (EC 5.3.1.9), encoded by COBRAProtein244. Closed in the default model.
- beta-D-glucose 6-phosphate ⇌ beta-D-Glucose 1-phosphate in the cytoplasm. b phosphoglucomutase (EC 5.4.2.6), encoded by COBRAProtein445 or COBRAProtein446.
- H2O + cellobiose6p → D Glucose 6 phosphate + D-Glucose in the cytoplasm. 6 phospho beta glucosidase (EC 3.2.1.86), encoded by COBRAProtein117 or COBRAProtein426 or COBRAProtein431 or COBRAProtein430 or COBRAProtein429 or COBRAProtein427.
- D Glucose 6 phosphate ⇌ D Fructose 6 phosphate in the cytoplasm. glucose 6 phosphate isomerase (EC 5.3.1.9), encoded by COBRAProtein244.
- ATP + D Fructose 6 phosphate → ADP + D Fructose 1 6 bisphosphate + H in the cytoplasm. phosphofructokinase (EC 2.7.1.11), encoded by COBRAProtein418.
- D Fructose 1 6 bisphosphate ⇌ Dihydroxyacetone_phosphate + Glyceraldehyde 3 phosphate in the cytoplasm. fructose bisphosphate aldolase (EC 4.1.2.13), encoded by COBRAProtein215.
- Dihydroxyacetone_phosphate ⇌ Glyceraldehyde 3 phosphate in the cytoplasm. triose phosphate isomerase (EC 5.3.1.1), encoded by COBRAProtein541.
- Glyceraldehyde 3 phosphate + NAD+ + Phosphate ⇌ 3 Phospho D glyceroyl phosphate + H + Nicotinamide adenine dinucleotide reduced in the cytoplasm. glyceraldehyde 3 phosphate dehydrogenase NAD (EC 1.2.1.12), encoded by COBRAProtein252 or COBRAProtein253.
- 3 Phospho D glyceroyl phosphate + ADP ⇌ 3 Phospho D glycerate + ATP in the cytoplasm. phosphoglycerate kinase (EC 2.7.2.3), encoded by COBRAProtein437.
- 3 Phospho D glycerate ⇌ D Glycerate 2 phosphate in the cytoplasm. phosphoglycerate mutase (EC 5.4.2.1), encoded by COBRAProtein440 or COBRAProtein443 or COBRAProtein441 or COBRAProtein442.
- D Glycerate 2 phosphate ⇌ H2O + Phosphoenolpyruvate in the cytoplasm. enolase (EC 4.2.1.11), encoded by COBRAProtein212 or COBRAProtein213.
- ADP + H + Phosphoenolpyruvate → ATP + Pyruvate in the cytoplasm. pyruvate kinase (EC 2.7.1.40), encoded by COBRAProtein497.
- dADP + H + Phosphoenolpyruvate ⇌ dATP + Pyruvate in the cytoplasm. dATP:pyruvate O2-phosphotransferase (EC 2.7.1.40), encoded by COBRAProtein497.
- dGDP + H + Phosphoenolpyruvate ⇌ dGTP + Pyruvate in the cytoplasm. dATP:pyruvate O2-phosphotransferase (EC 2.7.1.40), encoded by COBRAProtein497.
- H + Phosphoenolpyruvate + UDP → Pyruvate + UTP in the cytoplasm. pyruvate kinase (EC 2.7.1.40), encoded by COBRAProtein497.
- GDP + H + Phosphoenolpyruvate → GTP + Pyruvate in the cytoplasm. pyruvate kinase (EC 2.7.1.40), encoded by COBRAProtein497.
- CDP + H + Phosphoenolpyruvate → CTP + Pyruvate in the cytoplasm. pyruvate kinase (EC 2.7.1.40), encoded by COBRAProtein497.
- H + IDP + Phosphoenolpyruvate → ITP + Pyruvate in the cytoplasm. pyruvate kinase (EC 2.7.1.40), encoded by COBRAProtein497.
- D Fructose 1 6 bisphosphate + H2O → D Fructose 6 phosphate + Phosphate in the cytoplasm. fructose bisphosphatase (EC 3.1.3.11), encoded by COBRAProtein216.
- ADP + D Fructose 6 phosphate ⇌ AMP + D Fructose 1 6 bisphosphate + H in the cytoplasm. ADP D fructose 6 phosphate 1 phosphotransferase (EC 2.7.1.146), encoded by COBRAProtein202.
- D Glucose 1 phosphate ⇌ D Glucose 6 phosphate in the cytoplasm. phosphoglucomutase (EC 5.4.2.2), encoded by COBRAProtein421 or COBRAProtein444.